P38 MAPK signaling pathway is regulated by ubiquitination in MASLD
The ubiquitin–proteasome system: A potential target for the MASLD. Yue Liu, et al. Acta Pharm Sin B. 2025 Mar;15(3). PMC12069246, F3

The P38 MAPK signaling pathway is regulated by ubiquitination in MASLD. FBXW5 and TRAF6 stimulate ASK1 activation by increasing ubiquitination and activation could be inhibited by OTUB1 and TNFAIP3. Similarly, TAK1 is activated by TRAF3 and deactivated by CYLD, USP4 and USP18. TRIM38 and TRIM16 promote the ubiquitination degradation of TAB2 and TAK1 respectively. And TRAF5 promotes JAK1 inactivation, resulting in inhibition of the P38 MAPK signaling pathway

Candidate Homo sapiens genes, from OCR of the figure and alias matching: TNFAIP3, FBXW5, TRIM38, TRIM16, OTUB1, TAB2, TRAF5, TAB3, TRAF6, TAB1, CYLD, USP4, TRAF3, USP18
